phenazine-1-carboxylate biosynthesis

Source: MetaCyc pathway diagram

Processes:
1. 2 (1R,6S)-6-amino-5-oxocyclohex-2-ene-1-carboxylate => 2 H+ + (1R,5aS,6R)-4a-hydroxy-1,4,4a,5,5a,6,9,10a-octahydrophenazine-1,6-dicarboxylate + H2O
2. (1R,5aS,6R)-4a-hydroxy-1,4,4a,5,5a,6,9,10a-octahydrophenazine-1,6-dicarboxylate => H2O + (1R,6R)-1,4,5,5a,6,9-hexahydrophenazine-1,6-dicarboxylate
3. (1R,6R)-1,4,5,5a,6,9-hexahydrophenazine-1,6-dicarboxylate + H+ + O2 => (1R,10aS)-1,4,10,10a-tetrahydrophenazine-1-carboxylate + CO2 + hydrogen peroxide
4. (1R,10aS)-1,4,10,10a-tetrahydrophenazine-1-carboxylate => (1R)-1,4,5,10-tetrahydrophenazine-1-carboxylate
5. O2 + (1R)-1,4,5,10-tetrahydrophenazine-1-carboxylate => hydrogen peroxide + (10aS)-10,10a-dihydrophenazine-1-carboxylate
   catalysed by: PhzG
6. (1R,10aS)-1,4,10,10a-tetrahydrophenazine-1-carboxylate + O2 => hydrogen peroxide + (10aS)-10,10a-dihydrophenazine-1-carboxylate
   catalysed by: PhzG
7. (10aS)-10,10a-dihydrophenazine-1-carboxylate => 5,10-dihydrophenazine-1-carboxylate
8. O2 + 5,10-dihydrophenazine-1-carboxylate => phenazine-1-carboxylate + hydrogen peroxide
9. (1R,6R)-1,4,5,5a,6,9-hexahydrophenazine-1,6-dicarboxylate + O2 => (1R,10aS)-1,4,10,10a-tetrahydrophenazine-1,6-dicarboxylate + hydrogen peroxide
   catalysed by: PhzG
10. (1R,10aS)-1,4,10,10a-tetrahydrophenazine-1,6-dicarboxylate + O2 => hydrogen peroxide + (5aS)-5,5a-dihydrophenazine-1,6-dicarboxylate
   catalysed by: PhzG
11. (5aS)-5,5a-dihydrophenazine-1,6-dicarboxylate => 5,10-dihydrophenazine-1,6-dicarboxylate
12. 5,10-dihydrophenazine-1,6-dicarboxylate + O2 => phenazine-1,6-dicarboxylate + hydrogen peroxide
13. (1R)-1,4,5,10-tetrahydrophenazine-1-carboxylate + O2 + H+ => 5,10-dihydrophenazine + CO2 + hydrogen peroxide
14. O2 + 5,10-dihydrophenazine => phenazine + hydrogen peroxide
15. gln + chorismate => glu + (2S)-2-amino-4-deoxy-chorismate
   catalysed by: PhzE
16. (2S)-2-amino-4-deoxy-chorismate + H2O => pyruvate + (5S,6S)-6-amino-5-hydroxycyclohexa-1,3-diene-1-carboxylate
   catalysed by: PhzD
17. (5S,6S)-6-amino-5-hydroxycyclohexa-1,3-diene-1-carboxylate => (1R,6S)-6-amino-5-oxocyclohex-2-ene-1-carboxylate
   catalysed by: PhzF

Identifier: PWY-5770
